# FAP: IL15
Organism: Homo sapiens
SIGNOR pathway: SIGNOR-FICA

IL15 binds its cognate receptor and stimulate FAP proliferation through the JAK/STAT pathway. The same signaling cascade stimulates fibrosis in regenerating muscles that is mediated by myofibrogenic differentiation of FAPs. By contrast, FAP adipogenesis is inhibited via TIMP3.

Causal relations, from stimulus to outcome:
IL15 (Interleukin-15) up-regulates IL15RA by binding.
  Evidence (PMID 17709786; Homo sapiens, muscle, skeletal muscle): Interleukin-15 specificity and high affinity binding are conferred by the IL-5-specific but nonsignaling IL-15R alpha subunit, which is structurally similar (but not homologous) to the alpha receptor subunit of IL-2

IL15RA (Interleukin-15 receptor subunit alpha) up-regulates JAK3.
  Evidence (PMID 30029643; Homo sapiens): Since Jak-STAT pathway primarily activated in IL-15-me- diated cell proliferation, we tested whether it is also participates in IL-15-mediated proliferation of FAPs. Interestingly, we found the expression of phospho-Jak3 and phospho-Tyk2, as well as their downstream, phospho- STAT3 and phospho-STAT5, was significantly upregulated

IL15RA down-regulates the activity of PPARG (indirect).
  Evidence (PMID 30029643; Homo sapiens): In addition, level of mRNAs encoding C/EBPa, PPARg and FABP4, the classic adipogenic markers, was significantly lower in samples administrated with IL-15

IL15RA up-regulates JAK3 by phosphorylation.
  Evidence (PMID 30029643; Homo sapiens): Since Jak-STAT pathway primarily activated in IL-15-me- diated cell proliferation, we tested whether it is also participates in IL-15-mediated proliferation of FAPs. Interestingly, we found the expression of phospho-Jak3 and phospho-Tyk2, as well as their downstream, phospho- STAT3 and phospho-STAT5, was significantly upregulated

IL15RA up-regulates TIMP3 (indirect).
  Evidence (PMID 30029643; Homo sapiens): Since recent study demonstrated desert Hedgehog (DHH) signaling can repressed FAP-derived adipocyte differentiation through Timp3 [30], we tested the mRNA expression of DHH and Timp3 in injured muscle with injection of IL-15. As expected, mRNA levels of DHH and Timp3 were both upregulated (Fig. 2f).

IL15RA up-regulates TYK2.
  Evidence (PMID 30029643; Homo sapiens): Since Jak-STAT pathway primarily activated in IL-15-me- diated cell proliferation, we tested whether it is also participates in IL-15-mediated proliferation of FAPs. Interestingly, we found the expression of phospho-Jak3 and phospho-Tyk2, as well as their downstream, phospho- STAT3 and phospho-STAT5, was significantly upregulated

TYK2 (Non-receptor tyrosine-protein kinase TYK2) up-regulates the activity of TYK2 by phosphorylation at Tyr1054 (AVPEGHEyYRVREDG), Tyr1055 (VPEGHEYyRVREDGD).
  Evidence (PMID 8702790; Homo sapiens, fibroblast): These results indicate that tyk2 is activated by phosphorylation on tyr-1054 and/or tyr-1055The K930R mutant, bearing a mutation in the ATP binding site, is catalytically inactive (Fig. 3B, lanes 5 and 6). This protein is not basally phosphorylated, while the wt and the Y1054F/Y1055F proteins are (Fig. 3A), suggesting that autophosphorylation is responsible for the basal level of phosphorylation.

TYK2 up-regulates STAT3 by phosphorylation.
  Evidence (PMID 30029643; Homo sapiens): Since Jak-STAT pathway primarily activated in IL-15-me- diated cell proliferation, we tested whether it is also participates in IL-15-mediated proliferation of FAPs. Interestingly, we found the expression of phospho-Jak3 and phospho-Tyk2, as well as their downstream, phospho- STAT3 and phospho-STAT5, was significantly upregulated
  Evidence (PMID 10542297; Homo sapiens): Stat3 activation requires kinase function of tyk2.

TIMP3 (Metalloproteinase inhibitor 3) down-regulates the activity of Adipogenesis (phenotype) (indirect).
  Evidence (PMID 28709001; Mus musculus, muscle stem cell): Hh signaling through FAP cilia regulated the expression of TIMP3, a secreted metalloproteinase inhibitor, that inhibited MMP14 to block adipogenesis. A pharmacological mimetic of TIMP3 blocked the conversion of FAPs into adipocytes

TIMP3 down-regulates the activity of MMP14 by binding.
  Evidence (PMID 28709001; Mus musculus, muscle stem cell): FAP cilia regulated the expression of TIMP3, a secreted metalloproteinase inhibitor, that inhibited MMP14 to block adipogenesis.

PPARG (Peroxisome proliferator-activated receptor gamma) down-regulates STAT3 (indirect).
  Evidence (PMID 17681149; Homo sapiens, macrophage): Transcriptional repression of inflammatory response genes occurs by negative interference of PPARg with the nuclear factor kB (NF-kB), signal transducer and activator of transcription (STAT), and activating protein 1 (AP-1) signaling pathways

PPARG up-regulates Adipogenesis (phenotype) (indirect).
  Evidence (PMID 16150867; Mus musculus): Adipocyte differentiation is regulated largely through the actions of the peroxisome proliferator-activated receptor (PPAR) gamma nuclear receptor

JAK3 (Tyrosine-protein kinase JAK3) up-regulates JAK3 by phosphorylation at Tyr785 (NSLISSDyELLSDPT), Tyr939 (QICKGMEyLGSRRCV), Tyr904 (SLRLVMEyLPSGCLR), Tyr980 (LLPLDKDyYVVREPG).
  Evidence (PMID 18250158; Homo sapiens): The phosphorylation of wt jak3 and y980f/y981f/y785f mutant jak3 is presumably mediated through autophosphorylation at distinct jak3 sites within this model systemhosphorylation of jak3 on y785 has been reported to create a binding site for the adaptor protein sh2b-beta
  Evidence (PMID 18250158; Homo sapiens): Y904 and y939 are required for optimal jak3 autophosphorylation and kinase activity in vitro
  Evidence (PMID 9391116; Homo sapiens): We found that jak3 is autophosphorylated on multiple sites including y980 and y981. Compared with the activity of wild-type (wt) jak3, mutant y980f demonstrated markedly decreased kinase activity, and optimal phosphorylation of jak3 on other sites was dependent on y980 phosphorylation. The mutant y980f also exhibited reduced phosphorylation of its substrates, gammac and stat5a. In contrast, mutant y981f had greatly increased kinase activity, whereas the double mutant, yy980/981ff, had intermediate activity.

JAK3 down-regulates JAK3 by phosphorylation at Tyr981 (LPLDKDYyVVREPGQ).
  Evidence (PMID 9391116; Homo sapiens): We found that jak3 is autophosphorylated on multiple sites including y980 and y981. Compared with the activity of wild-type (wt) jak3, mutant y980f demonstrated markedly decreased kinase activity, and optimal phosphorylation of jak3 on other sites was dependent on y980 phosphorylation. The mutant y980f also exhibited reduced phosphorylation of its substrates, gammac and stat5a. In contrast, mutant y981f had greatly increased kinase activity, whereas the double mutant, yy980/981ff, had intermediate activity.

JAK3 up-regulates STAT3 by phosphorylation.
  Evidence (PMID 30029643; Homo sapiens): Since Jak-STAT pathway primarily activated in IL-15-me- diated cell proliferation, we tested whether it is also participates in IL-15-mediated proliferation of FAPs. Interestingly, we found the expression of phospho-Jak3 and phospho-Tyk2, as well as their downstream, phospho- STAT3 and phospho-STAT5, was significantly upregulated

STAT3 (Signal transducer and activator of transcription 3) up-regulates Fibrosis (phenotype) (indirect).
  Evidence (PMID 30029643; Homo sapiens): Taken together, our data show IL-15 can enhance the collagen deposition in vivo after muscle damage and this process can be prevented by blocking Jak-STAT pathway.

STAT3 up-regulates Proliferation (phenotype) (indirect).
  Evidence (PMID 25194572; Homo sapiens, satellite cell): STAT3 signaling controls satellite cell expansion and skeletal muscle repair
  Evidence (PMID 30029643; Homo sapiens, mesenchymal stem cell, skeletal muscle): In summary, our results indicate IL-15 can stimulate the proliferation of FAPs through Jak-STAT pathway.
  Evidence (PMID 18177723; Homo sapiens, satellite cell): Altogether, these data demonstrate that IL-6 loss results in deficient STAT3 signaling in activated satellite cells, leading to their reduced proliferation and myogenic progression, and highlight the major role played by the IL-6/STAT3 axis in controlling these processes during compensatory hypertrophy.

MMP14 (Matrix metalloproteinase-14) up-regulates Adipogenesis (phenotype) (indirect).
  Evidence (PMID 28709001; Mus musculus): MMP14 Promotes Adipogenesis Downstream of or in Parallel to TIMP3

Genes: IL15, IL15RA, JAK3, MMP14, PPARG, STAT3, TIMP3, TYK2